Organism: Yersinia pestis bv. Antiqua (strain Nepal516)

Sub-pathway: protein N(6)-(lipoyl)lysine from octanoyl-[acyl-carrier-protein]
Step 1 of 2: Octanoyltransferase, gene lipB (YPN_1084), UniProt Q1CKR5, EC 2.3.1.181
  octanoyl-[ACP] + L-lysyl-[protein] = N(6)-octanoyl-L-lysyl-[protein] + holo-[ACP] + H(+) [RHEA:17665]
  Location: Cytoplasm
  Function: Catalyzes the transfer of endogenously produced octanoic acid from octanoyl-acyl-carrier-protein onto the lipoyl domains of lipoate-dependent enzymes. Lipoyl-ACP can also act as a substrate although octanoyl-ACP is likely to be the physiological substrate.
  Evidence for the pathway: by sequence model
Step 2 of 2: Lipoyl synthase, gene lipA (YPN_1083), UniProt Q1CKR6, EC 2.8.1.8
  [[Fe-S] cluster scaffold protein carrying a second [4Fe-4S](2+) cluster] + N(6)-octanoyl-L-lysyl-[protein] + 2 oxidized [2Fe-2S]-[ferredoxin] + 2 S-adenosyl-L-methionine + 4 H(+) = [[Fe-S] cluster scaffold protein] + N(6)-[(R)-dihydrolipoyl]-L-lysyl-[protein] + 4 Fe(3+) + 2 hydrogen sulfide + 2 5'-deoxyadenosine + 2 L-methionine + 2 reduced [2Fe-2S]-[ferredoxin] [RHEA:16585]
  Cofactors: [4Fe-4S] cluster
  Location: Cytoplasm
  Function: Catalyzes the radical-mediated insertion of two sulfur atoms into the C-6 and C-8 positions of the octanoyl moiety bound to the lipoyl domains of lipoate-dependent enzymes, thereby converting the octanoylated domains into lipoylated derivatives.
  Evidence for the pathway: by sequence model

Pathway: protein lipoylation via endogenous pathway (protein modification) in Yersinia pestis bv. Antiqua (strain Nepal516).
